Relations of Homo sapiens CKM in HumanCyc, through Pathway Commons
These relations were computed from reaction records, so a cited paper may support only one of the underlying steps.

CKM catalyses a step that follows the step catalysed by GAMT [PMID 2324105, 2914937, 4524644, 7410371, 8651275, 9722522 and 4 more]; SLC6A8 [PMID 2324105, 2914937, 4524644, 7410371, 7945388, 7953292 and 6 more].